Pathway: L-threonine biosynthesis
Organism: Staphylococcus aureus (strain MSSA476)

Class: Amino-acid biosynthesis

Sub-pathway: L-threonine from L-aspartate
Step 4 of 5: Homoserine kinase, gene thrB (SAS1270), UniProt Q6G9M8, EC 2.7.1.39
  L-homoserine + ATP = O-phospho-L-homoserine + ADP + H(+) [RHEA:13985]
  Location: Cytoplasm
  Evidence for the pathway: by sequence model
